A KEGG ortholog group

[Pathways]
  Apelin signaling pathway (map04371)
  Huntington disease (map05016)

[Functional classification]
  KEGG Orthology (KO) > Brite Hierarchies > Protein families: genetic information processing > Mitochondrial biogenesis
  Mitochondrial biogenesis > Mitochondrial quality control factors > Regulator of mitochondrial biogenesis > Nuclear respiratory factors

The ortholog described above: nuclear respiratory factor 1
KEGG ortholog K11831
Symbol: NRF1

[Genes in model organisms]
  Homo sapiens (human): NRF1
  Mus musculus (house mouse): Nrf1
  Drosophila melanogaster (fruit fly): ewg
  Rattus norvegicus (rat): Nrf1
  Danio rerio (zebrafish): nrf1

[References]
  Virbasius CA et al. NRF-1, an activator involved in nuclear-mitochondrial interactions, utilizes a new DNA-binding domain conserved in a family of developmental regulators. Genes Dev 7:2431-45 (1993) PMID:8253388
